RABL2A: innate immunity interactions
Curated in InnateDB. Organism: Homo sapiens.

RABL2A interacts with ELAVL1 (physical association; RABL2A rna). anti bait coimmunoprecipitation, epithelial cell, cervical cancer cell line, PMID 19322201